Cytoscape visualization illustrates the metabolic pathways most differentially regulated between treatments
Lactobacillus paracasei metabolism of rice bran reveals metabolome associated with Salmonella Typhimurium growth reduction. N.J. Nealon, et al. J Appl Microbiol. 2017 Jun;122(6):1639-1656. PMC5518229, F4

Cytoscape visualization illustrates the metabolic pathways most differentially regulated between treatments. Cytoscape visualization of (a) lipid and (b) amino acid metabolic pathways that differ between LP and LP+RBE. For each metabolite, node diameter is proportional to the fold difference in LP+RBE compared to LP. Node colours indicate the direction of a metabolite's fold difference, where red indicates metabolites with a higher scaled abundance in LP+RBE (P < 0·05), blue indicates lower abundance in LP+RBE (P < 0·05), pink indicates trending higher in LP+RBE (0·05 < P < 0·10), and light blue indicates trending lower in LP+RBE (0·05 < P < 0·10). Black nodes indicate metabolites with fold differences that were not significantly altered between treatments. The pathway enrichment score is the number in the circles for each subclassification.

Text mining of the figure suggests these Homo sapiens genes: ACSM3
